uracil(out) + Na(+)(out) = uracil(in) + Na(+)(in)
Rhea reaction RHEA:76275

Participants:
- uracil (outside): CHEBI:17568; formula C4H4N2O2, charge 0; SMILES O=c1cc[nH]c(=O)[nH]1
- Na(+) [sodium(1+)] (outside): CHEBI:29101; formula Na, charge 1; SMILES [Na+]
- uracil (inside): CHEBI:17568; formula C4H4N2O2, charge 0; SMILES O=c1cc[nH]c(=O)[nH]1
- Na(+) [sodium(1+)] (inside): CHEBI:29101; formula Na, charge 1; SMILES [Na+]
Reaction SMILES (left to right): O=C1C=CNC(=O)N1.[Na+]>>O=C1C=CNC(=O)N1.[Na+]
Status: approved, transport across a membrane, chemically balanced.

Literature: PMID:20042597
